Diacylglycerolhomoserines (cpd26961) in ModelSEED biochemistry

formula C9H13NO7R2, charge 0; SMILES *C(=O)OC[C@H](COCC[C@H]([NH3+])C(=O)[O-])OC(*)=O

Synonyms: a diacylglycerol-L-homoserine; a diacylglycerolhomoserine

MetaCyc Diacylglycerolhomoserines

Formed in:
- S-Adenosyl-L-methionine + 1,2-Diacyl-sn-glycerol <=> H+ + 5-Methylthioadenosine + Diacylglycerolhomoserines (rxn22792)
Consumed in:
- 3 S-Adenosyl-L-methionine + Diacylglycerolhomoserines <=> 3 S-Adenosyl-homocysteine + 3 H+ + Diacylglycerol-NNN-trimethylhomoserines (rxn22794, EC 2.1.1.M42)